ZNF76: pathway-derived functional interactions
Reactome functional interaction network. Organism: Homo sapiens.

ZNF76 is acted on by [expression control] ATF3, FOS.